An enzyme class
Reactions measured:
- Ethanol + NADP+ <-> H+ + NADPH + Acetaldehyde
- NADP+ + 1,2-Propanediol <-> H+ + NADPH + Lactaldehyde
- NAD+ + Ethanol <-> NADH + H+ + Acetaldehyde
- NAD+ + Methanol <-> NADH + H+ + Formaldehyde
- NAD+ + Primary alcohol <-> NADH + H+ + Aldehyde
- NAD+ + Secondary alcohol <-> NADH + H+ + Ketone
- NAD+ + Glycerol <-> NADH + H+ + D-Glyceraldehyde
- NADP+ + Glycerol <-> H+ + NADPH + Dihydroxyacetone
- NAD+ + H2O + Benzaldehyde <-> NADH + H+ + Benzoate
- H+ + NADPH + Acetone <-> NADP+ + 2-Propanol
- NAD+ + Benzyl alcohol <-> NADH + H+ + Benzaldehyde
- NAD+ + Glycol <-> NADH + H+ + Glycolaldehyde
- NAD+ + Retinol <-> NADH + H+ + all-trans-Retinal
- NAD+ + 1-Propanol <-> NADH + H+ + Propanal
- H+ + NADPH + Methylglyoxal <-> NADP+ + Hydroxyacetone
- NAD+ + Phenylethyl alcohol <-> NADH + H+ + Phenylacetaldehyde
- NAD+ + Indole-3-ethanol <-> NADH + H+ + Indole-3-acetaldehyde
- NAD+ + 1-Octanol <-> NADH + H+ + 1-Octanal
- NAD+ + 11-cis-Retinol <-> NADH + H+ + 11-cis-Retinal
- NAD+ + 3alpha,7alpha,12alpha,26-Tetrahydroxy-5beta-cholestane <-> NADH + H+ + 3alpha,7alpha,12alpha-Trihydroxy-5beta-cholestan-26-al
- NADH + H+ + Butanal <-> NAD+ + 1-Butanol
- H+ + NADPH + Butanal <-> NADP+ + 1-Butanol
- NAD+ + 3alpha,7alpha,26-Trihydroxy-5beta-cholestane <-> NADH + H+ + 3alpha,7alpha-Dihydroxy-5beta-cholestan-26-al
- NAD+ + 3,4-Dihydroxyphenylethyleneglycol <-> NADH + H+ + 3,4-Dihydroxymandelaldehyde
- NAD+ + 3-Methylbutanol <-> NADH + H+ + 3-Methylbutanal
- NAD+ + H2O + Butanal <-> NADH + H+ + Butanoate
- H+ + NADPH + Glyceraldehyde <-> NADP+ + Glycerol
- H+ + NADPH + Glycolaldehyde <-> NADP+ + Glycol
- H+ + NADPH + Propanal <-> NADP+ + 1-Propanol
- H2O + NADP+ + Propanal <-> H+ + NADPH + Propanoate
- NAD+ + 12-Hydroxydodecanoic acid <-> NADH + H+ + 12-Oxododecanoic acid
- NAD+ + 1-Pentanol <-> NADH + H+ + 1-Pentanal
- NAD+ + S-(Hydroxymethyl)glutathione <-> NADH + H+ + S-Formylglutathione
- NAD+ + 2-Buten-1-ol <-> NADH + H+ + 2-Butenal
- NADH + H+ + m-Nitrobenzaldehyde <-> NAD+ + m-Nitrobenzyl alcohol
- NAD+ + 1-Hexanol <-> NADH + H+ + Hexanal
- NAD+ + (S)-2-Butanol <-> NADH + H+ + 2-Butanone
- NADH + H+ + 2-Butanone <-> NAD+ + 2-Butanol
- NADP+ + (S)-2-Butanol <-> H+ + NADPH + 2-Butanone
- H+ + NADPH + 2-Butanone <-> NADP+ + 2-Butanol
- NADH + H+ + Acetone <-> NAD+ + 2-Propanol
- NAD+ + 13-cis-Retinol <-> NADH + H+ + 13-cis-Retinal
- NAD+ + 7-cis-Retinol <-> NADH + H+ + 7-cis-Retinal
- NADH + H+ + 9-cis-Retinal <-> NAD+ + 9-cis-Retinol
- NAD+ + Methylcrotyl alcohol <-> NADH + H+ + Methylcrotyl aldehyde
- NAD+ + (R)-2-Butanol <-> NADH + H+ + 2-Butanone
- H2O + p-Nitrophenyl acetate <-> Acetate + p-Nitrophenol
- NADH + H+ + 3-Methylcyclohexanone <-> NAD+ + 3-Methylcyclohexanol
- NADH + H+ + p-Anisaldehyde <-> NAD+ + 4-Methoxybenzyl alcohol
- NADH + H+ + 3-Methylbutan-2-one <-> NAD+ + 3-Methylbutan-2-ol
- NAD+ + Pentan-3-ol <-> NADH + H+ + 3-Pentanone
- NAD+ + 2-Pentanol <-> NADH + H+ + 2-Pentanone
- NADP+ + S-(Hydroxymethyl)glutathione <-> H+ + NADPH + S-Formylglutathione
- NAD+ + Cyclohexanol <-> NADH + H+ + Cyclohexanone
- NADH + H+ + 4-Oxoretinal <-> NAD+ + 4-Oxoretinol
- NAD+ + 2-Deoxy-D-ribose <-> Unknown + NADH + H+
- NADH + H+ + all-trans-Dehydroretinal <-> NAD+ + 3,4-Didehydroretinol
- NAD+ + 4-Hydroxyretinol <-> NADH + H+ + 4-Hydroxyretinal
- H+ + NADPH + Acetoin <-> NADP+ + 2,3-Butanediol
- NAD+ + 16-Hydroxyhexadecanoic acid <-> NADH + H+ + 16-Oxohexadecanoic acid
- NAD+ + 4-Hydroxy-3-methoxy-benzenemethanol <-> NADH + H+ + 4-Hydroxy-3-methoxy-benzaldehyde
- NAD+ + 3-Phenyl-1-propanol <-> NADH + H+ + 3-Phenyl-1-propanone
- NAD+ + Isobutanol <-> NADH + H+ + 2-Methylpropanal
- NADH + H+ + 20-CHO-Leukotriene B4 <-> NAD+ + 20-OH-Leukotriene B4
- NAD+ + 5beta-Androstane-3beta-ol-17-one <-> NADH + H+ + 5beta-Androstane-3,17-dione
- NADH + H+ + 5beta-Androstane-17beta-ol-3-one <-> NAD+ + 5beta-Androstane-3beta,17beta-diol
- NADH + H+ + 3-Oxo-5beta-cholanate <-> NAD+ + 3beta-Hydroxy-5beta-cholanate
- NAD+ + 3beta-Hydroxy-5beta-pregnane-20-one <-> NADH + H+ + 5beta-Pregnane-3,20-dione
- NAD+ + 3beta-Hydroxy-5alpha-pregnane-20-one <-> NADH + H+ + 5alpha-Pregnane-3,20-dione
- NADH + H+ + 2-Methylbutanal <-> NAD+ + 2-Methylbutanol
- Pyruvate + H+ + NADPH <-> NADP+ + L-Lactate
- H+ + NADPH + Hydroxyacetone <-> NADP+ + 1,2-Propanediol
- NAD+ + S-(+)-Octan-2-ol <-> NADH + H+ + Octan-2-one
- NAD+ + R-(-)-Heptan-2-ol <-> NADH + H+ + Heptan-2-one
- NAD+ + R-(+)-cis-Verbenol <-> NADH + H+ + Verbenone
- NAD+ + R-(-)-2-Pentanol <-> NADH + H+ + 2-Pentanone
- NAD+ + 2-Hexanol <-> NADH + H+ + 2-Hexanone
- NAD+ + R-(+)-trans-Bicyclo[2.2.1]heptanol <-> NADH + H+ + Bicyclo[2.2.1]heptanone
- NAD+ + R-(-)-2-Hexanol <-> NADH + H+ + 2-Hexanone
- NAD+ + S-(-)-2-Methylbutan-1-ol <-> NADH + H+ + S-(-)-2-Methylbutan-1-al
- NAD+ + trans-Bicyclo[2.2.1]heptanol <-> NADH + H+ + Bicyclo[2.2.1]heptanone
- NAD+ + 1-Phenylethanol <-> NADH + H+ + Acetophenone
- NAD+ + cis-4-Methylcyclohexanol <-> NADH + H+ + 4-Methylcyclohexanone
- NAD+ + R-(-)-3-Methylbutan-2-ol <-> NADH + H+ + 3-Methylbutan-2-one
- NAD+ + S-(+)-2-Hexanol <-> NADH + H+ + 2-Hexanone
- NAD+ + Heptan-2-ol <-> NADH + H+ + Heptan-2-one
- NAD+ + R-(+)-1-Phenylethanol <-> NADH + H+ + Acetophenone
- NAD+ + R-(-)-2-Butanol <-> NADH + H+ + 2-Butanone
- NAD+ + 3-Methyl-2-cyclohexanol <-> NADH + H+ + 3-Methyl-2-cyclohexanone
- NAD+ + trans-4-Methylcyclohexanol <-> NADH + H+ + 4-Methylcyclohexanone
- NAD+ + S-(-)-1-Phenylethanol <-> NADH + H+ + Acetophenone
- NAD+ + (S)-(+)-2-Butanol <-> NADH + H+ + 2-Butanone
- NAD+ + 4-Methylpentan-1-ol <-> NADH + H+ + 4-Methylpentanal
- NAD+ + 4-Heptanol <-> NADH + H+ + 4-Heptanone
- NAD+ + S-(+)-3-Methylbutan-2-ol <-> NADH + H+ + 3-Methylbutan-2-one
- NAD+ + R-(-)-Octan-2-ol <-> NADH + H+ + Octan-2-one
- NAD+ + S-(-)-cis-Bicyclo[2.2.1]heptanol <-> NADH + H+ + Bicyclo[2.2.1]heptanone
- NAD+ + S-(+)-Heptan-2-ol <-> NADH + H+ + Heptan-2-one
- NAD+ + S-(-)-trans-Bicyclo[2.2.1]heptanol <-> NADH + H+ + Bicyclo[2.2.1]heptanone
- H+ + NADPH + 2-Methylpropanal <-> NADP+ + Isobutanol
- NADP+ + 2-Pentanol <-> H+ + NADPH + 2-Pentanone
- NADP+ + t-Butanol <-> Unknown + H+ + NADPH
- NADP+ + 1,2-Butanediol <-> Unknown + H+ + NADPH
- NADP+ + 1,3-Butanediol <-> Unknown + H+ + NADPH
- NADP+ + (R)-2-Butanol <-> H+ + NADPH + 2-Butanone
- NAD+ + 1-Dodecanol <-> NADH + H+ + Dodecanal
- NAD+ + (S)-2-Methylbutanol <-> NADH + H+ + (S)-2-Methylbutanal
- NADH + S-Nitrosoglutathione <-> NAD+ + Glutathione sulfinamide
- NADPH + S-Nitrosoglutathione <-> NADP+ + Glutathione sulfinamide
- NADH + H+ + N-Benzyl-3-pyrrolidinone <-> NAD+ + (S)-N-Benzyl-3-pyrrolidinol
- NAD+ + (S)-2-Phenylpropanol <-> NADH + H+ + (S)-2-Phenylpropionaldehyde
- NAD+ + (R)-2-Phenylpropanol <-> NADH + H+ + (R)-2-Phenylpropionaldehyde
- NADH + H+ + 2-Phenylpropionaldehyde <-> NAD+ + 2-Phenylpropanol
- NAD+ + 1-Nonanol <-> NADH + H+ + Nonanal
- NAD+ + 1-Decanol <-> NADH + H+ + Decanal
- NAD+ + 1-Tetradecanol <-> NADH + H+ + Tetradecanal
- NAD+ + cis-2-Hexene-1-ol <-> NADH + H+ + cis-2-Hexenal
- NAD+ + trans-2-Hexene-1-ol <-> NADH + H+ + trans-2-Hexene-1-al
- NAD+ + Prenol <-> NADH + H+ + 3-Methylbut-2-enal
- NAD+ + Farnesol <-> NADH + H+ + Farnesal
- 2 NAD+ + 2-Butene-1,4-diol <-> 2 NADH + 2 H+ + 2-Butendial
- 2 NAD+ + 1,6-Hexanediol <-> 2 NADH + 2 H+ + 1,6-Hexanedial
- 2 NAD+ + Octane-1,8-diol <-> 2 NADH + 2 H+ + Octane-1,8-dial
- NAD+ + Cinnamyl alcohol <-> NADH + H+ + Cinnamaldehyde
- NAD+ + 5beta-cholane-3alpha,7alpha,12alpha,24-tetrol <-> Unknown + NADH + H+
- NAD+ + Geraniol <-> NADH + H+ + Geranial
- NAD+ + Cyclopentanol <-> NADH + H+ + Cyclopentanone

EC 1.1.1.1, alcohol dehydrogenase (SABIO-RK enzyme)
Other names: alcohol:NAD+ oxidoreductase; aldehyde reductase; ADH; alcohol dehydrogenase (NAD); aliphatic alcohol dehydrogenase; ethanol dehydrogenase; NAD-dependent alcohol dehydrogenase; NAD-specific aromatic alcohol dehydrogenase; NADH-alcohol dehydrogenase; NADH-aldehyde dehydrogenase; primary alcohol dehydrogenase; yeast alcohol dehydrogenase
Class: Oxidoreductases > Acting on the CH-OH group of donors > With NAD(+) or NADP(+) as acceptor